Enzyme: DNA ligase (ATP)
EC 6.5.1.1
Class: Ligases > Forming phosphoric-ester bonds > Ligases that form phosphoric-ester bonds (only sub-subclass identified to date)
Systematic name: poly(deoxyribonucleotide)-3'-hydroxyl:5'-phospho-poly(deoxyribonucleotide) ligase (ATP)
Also called: polydeoxyribonucleotide synthase (ATP); polynucleotide ligase (ambiguous); sealase; DNA repair enzyme (ambiguous); DNA joinase (ambiguous); DNA ligase (ambiguous); deoxyribonucleic ligase (ambiguous); deoxyribonucleate ligase (ambiguous); DNA-joining enzyme (ambiguous); deoxyribonucleic-joining enzyme (ambiguous); deoxyribonucleic acid-joining enzyme (ambiguous); deoxyribonucleic repair enzyme (ambiguous); deoxyribonucleic joinase (ambiguous); deoxyribonucleic acid ligase (ambiguous); deoxyribonucleic acid joinase (ambiguous); deoxyribonucleic acid repair enzyme (ambiguous); poly(deoxyribonucleotide):poly(deoxyribonucleotide) ligase (AMP-forming)

Reaction
- ATP + (deoxyribonucleotide)n-3'-hydroxyl + 5'-phospho-(deoxyribonucleotide)m = (deoxyribonucleotide)n+m + AMP + diphosphate (overall reaction)
- (1a) ATP + [DNA ligase]-L-lysine = [DNA ligase]-N6-(5'-adenylyl)-L-lysine + diphosphate
- (1b) [DNA ligase]-N6-(5'-adenylyl)-L-lysine + 5'-phospho-(deoxyribonucleotide)m = 5'-(5'-diphosphoadenosine)-(deoxyribonucleotide)m + [DNA ligase]-L-lysine
- (1c) (deoxyribonucleotide)n-3'-hydroxyl + 5'-(5'-diphosphoadenosine)-(deoxyribonucleotide)m = (deoxyribonucleotide)n+m + AMP

Reactions in KEGG
- ATP + DNA(n) + 5'-Phospho-DNA(m) <=> AMP + Diphosphate + DNA(n+m) (R00381)

Substrates
- ATP; (deoxyribonucleotide)n-3'-hydroxyl; 5'-phospho-(deoxyribonucleotide)m; [DNA ligase]-L-lysine; [DNA ligase]-N6-(5'-adenylyl)-L-lysine; 5'-(5'-diphosphoadenosine)-(deoxyribonucleotide)m

Products
- (deoxyribonucleotide)n+m; AMP; diphosphate; [DNA ligase]-N6-(5'-adenylyl)-L-lysine; 5'-(5'-diphosphoadenosine)-(deoxyribonucleotide)m; [DNA ligase]-L-lysine

Comment
- The enzyme catalyses the ligation of DNA strands with 3'-hydroxyl and 5'-phosphate termini, forming a phosphodiester and sealing certain types of single-strand breaks in duplex DNA. Catalysis occurs by a three-step mechanism, starting with the activation of the enzyme by ATP, forming a phosphoramide bond between adenylate and a lysine residue. The adenylate group is then transferred to the 5'-phosphate terminus of the substrate, forming the capped structure 5'-(5'-diphosphoadenosine)-[DNA]. Finally, the enzyme catalyses a nucleophilic attack of the 3'-OH terminus on the capped terminus, which results in formation of the phosphodiester bond and release of the adenylate. RNA can also act as substrate, to some extent. cf. EC 6.5.1.2, DNA ligase (NAD+), EC 6.5.1.6, DNA ligase (ATP or NAD+), and EC 6.5.1.7, DNA ligase (ATP, ADP or GTP).

Orthologs
- DNA ligase 1 (LIG1, K10747): human LIG1; budding yeast CDC9; Arabidopsis LIG1, AT1G49250
- DNA ligase B (ligB, dnl1, K29285)
- Asfivirus DNA ligase (NP419L, K26425)
- DNA ligase C (ligC, K29286)
- Poxviridae DNA ligase (A50R, K26530)
- DNA ligase 4 (LIG4, DNL4, K10777): human LIG4; budding yeast DNL4; Arabidopsis ATLIG4
- bifunctional non-homologous end joining protein LigD (ligD, K01971)
- Straboviridae DNA ligase (gp30, K18951)
- DNA ligase (lig, K26441)
- DNA ligase 3 (LIG3, K10776): human LIG3

History
- EC 6.5.1.1 created 1972, modified 1976, modified 2016

References
- Becker A et al. The enzymatic repair of DNA, II. Characterization of phage-induced sealase. Proc Natl Acad Sci U S A 58:1996-2003 (1967) PMID:4295584
- Bertazzoni U et al. Purification and properties of a polynucleotide ligase from calf thymus glands. Biochim Biophys Acta 287:404-14 (1972) PMID:4641251
- Weiss B and Richardson CC. Enzymatic breakage and joining of deoxyribonucleic acid, I. Repair of single-strand breaks in DNA by an enzyme system from Escherichia coli infected with T4 bacteriophage. Proc Natl Acad Sci U S A 57:1021-8 (1967) PMID:5340583
- Howes TR and Tomkinson AE. DNA ligase I, the replicative DNA ligase. Subcell Biochem 62:327-41 (2012) PMID:22918593
